Pathway: methylglyoxal degradation
Organism: Anaeromyxobacter dehalogenans (strain 2CP-C)

Class: Secondary metabolite metabolism

Sub-pathway: (R)-lactate from methylglyoxal
Step 2 of 2: Hydroxyacylglutathione hydrolase, gene gloB (Adeh_1984), UniProt Q2IJC6, EC 3.1.2.6
  an S-(2-hydroxyacyl)glutathione + H2O = a 2-hydroxy carboxylate + glutathione + H(+) [RHEA:21864]
  Cofactors: Zn(2+)
  Function: Thiolesterase that catalyzes the hydrolysis of S-D-lactoyl-glutathione to form glutathione and D-lactic acid.
  Evidence for the pathway: by sequence model
